Gene expression of DSRF by PntP2 ( FGF signaling pathway )

Organism: Homo sapiens
Source: INOH (Pathway Commons 12) IEV_0003785

Evidence (PubMed): 15082772, 16326394, 11714681, 9809073

Steps in order:

1. Binding
Reaction: DSRF [chromatin] + PntP2_p {phosphorylated} [nucleus] => PntP2_p:DSRF [nucleus]
Where:
  DSRF = complex of coding region (IMR_0003029) (DNA), responsive element (IGS_0000028) (DNA)
  PntP2_p:DSRF = complex of PntP2_p {phosphorylated}, DSRF
Evidence (PubMed): 11714681
Follows, from another pathway: ERK cascade ( FGF signaling pathway )
Followed by: step 2

2. Transcription
Template: coding region (IMR_0003029) (DNA) [chromatin]
Product: mRNA(DSRF) (IGS_0000040) [nucleus]
Regulated by: PntP2_p {phosphorylated} [nucleus]
Evidence (PubMed): 15082772, 16326394, 11714681, 9809073
Followed by: step 3

3. Translocation
Reaction: mRNA(DSRF) (IGS_0000040) [nucleus] => mRNA(DSRF) (IGS_0000040) [cytosol]
Evidence (PubMed): 15082772, 16326394, 11714681
Followed by: step 4

4. Translation
Template: mRNA(DSRF) (IGS_0000040)
Product: DSRF (bs)
Takes place in: cytosol
Evidence (PubMed): 15082772, 16326394, 11714681

Members (3): IGS_0000028, IGS_0000040, IMR_0003029
Drosophila melanogaster genes: bs, pnt